Pathway figure: Natural products target ROS, PI3K/AKT, AMPK, and LC3 signaling pathways to regulate autophagy and play a role in intervening in CRC
Paper: Natural products target programmed cell death signaling mechanisms to treat colorectal cancer. Ya Zheng, et al. Front Pharmacol. 2025;16(NA). PMC12058791, F3
Possible Homo sapiens genes, matched automatically to the figure's text: ULK1, MTOR, ATG7, ATG3

Caption: Natural products target ROS, PI3K/AKT, AMPK, and LC3 signaling pathways to regulate autophagy and play a role in intervening in CRC. Created with Biorender.com
